favipiravir
Chlorocebus aethiops, Comparative Toxicogenomics Database, MeSH C462182

Effects on cell and tissue processes:
- favipiravir results in decreased viral release from host cell, in Vero Cells (PMID 31194854)
- favipiravir results in decreased viral RNA genome replication, in Vero Cells (PMID 27303697, 31194854)
